2-Hydroxyethyl methacrylate
KEGG compound C14530
Also called: HEMA

[Properties]
* Formula: C6H10O3
* Exact mass: 130.0630
* Mol weight: 130.14

[Cross-references]
* CAS: 868-77-9
* PubChem: 17395530
* NIKKAJI: J53.687C
